Cyanoamino acid metabolism in Thermotoga sp. RQ7
Subsystem of Gautam2020-Metabolic network of Thermotoga sp. Strain RQ7 (BioModels BIOMD0000001092), a genome-scale metabolic model of Thermotoga sp. RQ7. It holds 4 reactions and 1 gene.
The model assigns no subsystems; reactions are grouped by the KEGG pathway of their KEGG reaction, so a group may be only a fragment of its pathway.

reaction | equation | compartment | EC | gene rule | PMID
L-aspartate transport via ABC system | ATP [cytosol] + H2O [cytosol] + L-Aspartate [extracellular space] => ADP [cytosol] + L-Aspartate [cytosol] + H [cytosol] + Phosphate [cytosol] | several | 6.3.1.1, 6.3.5.4 | - | -
Asparagine synthase (glutamine-hydrolysing) | L-Aspartate + ATP + L-Glutamine + H2O => AMP + L-Asparagine + L-Glutamate + H + Diphosphate | cytosol | 3.5.1.1, 3.5.1.38, 3.5.5.4 | - | -
L-asparagine transport via ABC system | ATP [cytosol] + H2O [cytosol] + L-Asparagine [extracellular space] => ADP [cytosol] + L-Asparagine [cytosol] + H [cytosol] + Phosphate [cytosol] | several | 6.3.1.1, 6.3.5.4 | - | -
Glycine hydroxymethyltransferase, reversible | L-Serine + 5,6,7,8-Tetrahydrofolate <=> Glycine + H2O + 5,10-Methylenetetrahydrofolate | cytosol | 2.1.2.1 | TRQ7_RS01050 | -